Ortholog: frequently rearranged in advanced T-cell lymphomas 1
KEGG ortholog K03069
Symbol: FRAT1

## Pathways
Wnt signaling pathway (map04310)
Alzheimer disease (map05010)
Pathways of neurodegeneration - multiple diseases (map05022)
Pathways in cancer (map05200)
Breast cancer (map05224)
Hepatocellular carcinoma (map05225)
Gastric cancer (map05226)

## Genes in model organisms
Homo sapiens (human): FRAT1
Mus musculus (house mouse): Frat1, Peg12
Rattus norvegicus (rat): Frat1, Peg12

## References
van Amerongen R et al. Characterization and functional analysis of the murine Frat2 gene. J Biol Chem 279:26967-74 (2004) doi:10.1074/jbc.M400439200
